Reaction: pheophorbide a (MNXM1364548) + 2 a reduced ferredoxin [iron-sulfur] cluster (MNXM169) + 2 H(+) (MNXM1) + O2 (MNXM735438) = 2 an oxidized ferredoxin [iron-sulfur] cluster (MNXM178) + red chlorophyll catabolite (MNXM736915)
Mass and charge balanced.
Compounds:
- pheophorbide a (MNXM1364548; chebi:38257), C35H36N4O5, charge 0, SMILES C=CC1=C(C)/C2=C/C3=N/C(=C4\C5=C(C(=O)[C@@H]4C(=O)OC)C(C)=C(/C=C4\N=C(/C=C/1N2)C(C)=C4CC)N5)[C@@H](CCC(=O)O)[C@@H]3C
- a reduced ferredoxin [iron-sulfur] cluster (MNXM169; metacycM:Reduced-ferredoxins), Fe2S2*8, charge 1, SMILES [*][*][Fe+2]1([*][*])[S-2][Fe+3]([*][*])([*][*])[S-2]1
- H(+) (MNXM1; mnx:PROTON), H, charge 1, SMILES [H+]
- O2 (MNXM735438; chebi:15379), O2, charge 0, SMILES O=O
- an oxidized ferredoxin [iron-sulfur] cluster (MNXM178; metacycM:Oxidized-ferredoxins), Fe2S2*8, charge 2, SMILES [*][*][Fe+3]1([*][*])[S-2][Fe+3]([*][*])([*][*])[S-2]1
- red chlorophyll catabolite (MNXM736915; chebi:47899), C35H38N4O7, charge 0, SMILES C=CC1=C(C)/C(=C/C2=N/C(=C3\C4=C(C(=O)[C@@H]3C(=O)OC)C(C)=C(CC3=C(CC)C(C)=C(C=O)N3)N4)[C@@H](CCC(=O)O)[C@@H]2C)NC1=O

The same reaction in each source database:
- KEGG: Pheophorbide a + 2 Reduced ferredoxin + 2 H+ + Oxygen <=> Red chlorophyll catabolite + 2 Oxidized ferredoxin

Names: pheophorbide-a,ferredoxin:oxygen oxidoreductase (biladiene-forming); pheophorbide a oxygenase
EC numbers: 1.14.15.17 (pheophorbide a oxygenase)
Source identifiers: KEGG R08921
MetaNetX MNXR150447
